Organism: Homo sapiens

Ligands in cell-cell communication lists:
Progesterone: listed by MetaLinksDB; metabolite activation

Receptor: SLC15A4
Protein name: Solute carrier family 15 member 4